Poxvirus-OPG044 inhibition of interferon beta induction (Human-Poxvirus)
Organism: Homo sapiens, Vaccinia virus WR
Type: Gene Ontology causal activity model

Steps, upstream to downstream:
1. protein sequestering activity, enabled by OPG044 [PMID 18636090]
   input: DDX3X [PMID 18636090]
   part of: symbiont-mediated suppression of host cytoplasmic pattern recognition receptor signaling pathway via inhibition of IRF3 activity [PMID 18636090]
   directly negatively regulates (-) step 2 (DDX3X signaling adaptor activity) [PMID 18636090]

2. signaling adaptor activity, enabled by DDX3X [PMID 23478265]
   input: IKBKE [PMID 23478265]
   occurs in: cytoplasm [PMID 18636090]
   part of: positive regulation of type I interferon production [PMID 23478265]
   directly positively regulates (+) step 3 (IKBKE protein serine/threonine kinase activity) [PMID 23478265]

3. protein serine/threonine kinase activity, enabled by IKBKE [PMID 12692549]
   input: IRF3 [PMID 12692549]
   occurs in: cytoplasm [PMID 12692549]
   part of: positive regulation of type I interferon production [PMID 12692549]
   directly positively regulates (+) step 4 (IRF3 DNA-binding transcription activator activity) [PMID 12692549]

4. DNA-binding transcription activator activity, enabled by IRF3 [PMID 8524823]
   input: IFNB1 [PMID 9446577]
   occurs in: nucleus [PMID 25636800]
   part of: positive regulation of type I interferon production [PMID 18636090]

Gene products: DDX3X, IFNB1, IKBKE, IRF3, OPG044